Organism: Lactobacillus leichmannii

Member: Nucleoside deoxyribosyltransferase, gene ntd, UniProt Q9R5V5, EC 2.4.2.6
  2-deoxy-D-ribosyl-base(1) + base(2) = 2-deoxy-D-ribosyl-base(2) + base(1). PMID:7797550

Pathway: nucleotide salvage pathway (nucleotide metabolism) in Lactobacillus leichmannii.
